1-nonadecanoyl-sn-glycero-3-phosphocholine (cpd37334) in ModelSEED biochemistry

formula C27H56NO7P, charge 0; SMILES CCCCCCCCCCCCCCCCCCC(=O)OC[C@@H](O)COP(=O)([O-])OCC[N+](C)(C)C; InChIKey WYIMORDZGCUBAA-AREMUKBSSA-N

Synonyms: (2R)-2-hydroxy-3-(nonadecanoyloxy)propyl 2-(trimethylazaniumyl)ethyl phosphate; 1-nonadecanoyl-GPC; 1-nonadecanoyl-GPC (19:0); GPC(19:0); GPC(19:0/0:0); LPC(19:0/0:0); PC(19:0); PC(19:0/0:0)

ChEBI 131989

Consumed in:
- 1-18:0-2-18:1-phosphatidylcholine + 1-nonadecanoyl-sn-glycero-3-phosphocholine <=> 1-18:0-lysoPC + 1-nonadecanoyl-2-(9Z-octadecenoyl)-sn-glycero-3-phosphocholine (rxn56331)
- 1-nonadecanoyl-sn-glycero-3-phosphocholine + 1-(9Z)-octadecenoyl-2-octadecanoyl-sn-glycero-3-phosphocholine <=> 1-nonadecanoyl-2-(9Z-octadecenoyl)-sn-glycero-3-phosphocholine + 2-octadecanoyl-sn-glycero-3-phosphocholine (rxn56332)
- 1-nonadecanoyl-sn-glycero-3-phosphocholine + 1',3'-bis-[1,2-di-(9Z,12Z-octadecadienoyl)-sn-glycero-3-phospho]-glycerol <=> 1-nonadecanoyl-2-(9Z,12Z-octadecadienoyl)-sn-glycero-3-phosphocholine + 1'-[1,2-di-(9Z,12Z-octadecadienoyl)-sn-glycero-3-phospho]-3'-[1-(9Z,12Z-octadecadienoyl)-sn-glycero-3-phospho]-glycerol (rxn56333)
- 1,2-di-(9Z-octadecenoyl)-sn-glycero-3-phospho-(1'-sn-glycerol) + 1-nonadecanoyl-sn-glycero-3-phosphocholine <=> 1-(9Z-octadecenoyl)-sn-glycero-3-phospho-(1'-sn-glycerol) + 1-nonadecanoyl-2-(9Z-octadecenoyl)-sn-glycero-3-phosphocholine (rxn56334)
- 1-nonadecanoyl-sn-glycero-3-phosphocholine + 1',3'-bis[1,2-di-(9Z-octadecenoyl)-sn-glycero-3-phospho]-glycerol <=> 1-nonadecanoyl-2-(9Z-octadecenoyl)-sn-glycero-3-phosphocholine + 1'-[1,2-di-(9Z-octadecenoyl)-sn-glycero-3-phospho]-3'-[1-(9Z-octadecenoyl)-sn-glycero-3-phospho]-glycerol (rxn56335)